Spermidine biosynthesis in Yersinia pestis bv. Antiqua (strain Antiqua)

Class: Amine and polyamine biosynthesis

Sub-pathway: spermidine from putrescine
Step 1 of 1: Polyamine aminopropyltransferase, gene speE (YPA_2913), UniProt Q1C3U7, EC 2.5.1.16
  S-adenosyl 3-(methylsulfanyl)propylamine + putrescine = S-methyl-5'-thioadenosine + spermidine + H(+) [RHEA:12721]
  Location: Cytoplasm
  Function: Catalyzes the irreversible transfer of a propylamine group from the amino donor S-adenosylmethioninamine (decarboxy-AdoMet) to putrescine (1,4-diaminobutane) to yield spermidine.
  Evidence for the pathway: by sequence model
